2-methyleneglutarate carboxy-methylenemethylmutase
KEGG reaction R03908

[Equation]
2-Methyleneglutarate <=> Methylitaconate

[Compounds]
  Methylitaconate (C02295, C6H8O4)
  2-Methyleneglutarate (C02930, C6H8O4)

[Substrate-product pairs]
  Methylitaconate / 2-Methyleneglutarate (RC01024)

[Pathways]
  Nicotinate and nicotinamide metabolism (map00760)
  Microbial metabolism in diverse environments (map01120)

[Enzymes]
  2-methyleneglutarate mutase (EC 5.4.99.4)

[Orthologs]
  2-methyleneglutarate mutase (mgm, K20450)

[Cross-references]
  RHEA: 13796

[References]
  Alhapel A et al. Molecular and functional analysis of nicotinate catabolism in Eubacterium barkeri. Proc Natl Acad Sci U S A 103:12341-6 (2006) PMID:16894175
